Organism: Homo sapiens
Modification: cleavage

Substrates and sites (the sources may list a subunit or partner of the modifying enzyme):
- PMCH: Arg146 [HPRD; PMID 10037747]

Enzyme: PCSK5
Protein name: Proprotein convertase subtilisin/kexin type 5